MNXR166617: reaction in the MetaNetX namespace

Reaction: ADP-L-glycero-beta-D-manno-heptose (MNXM1108522) + alpha-D-Glc-(1->2)-alpha-D-Glc-(1->3)-[alpha-D-Gal-(1->6)]-alpha-D-Glc-(1->3)-[L-alpha-D-Hep-(1->7)]-4-O-PO3(2-)-L-alpha-D-Hep-(1->3)-4-O-PO3(2-)-L-alpha-D-Hep-(1->5)-[alpha-Kdo-(2->4)]-alpha-Kdo-(2->6)-lipid A (MNXM734807) = H(+) (MNXM1) + ADP (MNXM40333) + lipid A-core (MNXM737584)
Mass and charge balanced.
Compounds:
- ADP-L-glycero-beta-D-manno-heptose (MNXM1108522; chebi:61506), C17H25N5O16P2, charge -2, SMILES NC1=C2N=CN([C@@H]3O[C@H](COP(=O)([O-])OP(=O)([O-])O[C@@H]4O[C@H]([C@@H](O)CO)[C@@H](O)[C@H](O)[C@@H]4O)[C@@H](O)[C@H]3O)C2=NC=N1
- alpha-D-Glc-(1->2)-alpha-D-Glc-(1->3)-[alpha-D-Gal-(1->6)]-alpha-D-Glc-(1->3)-[L-alpha-D-Hep-(1->7)]-4-O-PO3(2-)-L-alpha-D-Hep-(1->3)-4-O-PO3(2-)-L-alpha-D-Hep-(1->5)-[alpha-Kdo-(2->4)]-alpha-Kdo-(2->6)-lipid A (MNXM734807; chebi:62003), C155H270N2O83P4, charge -10, SMILES CCCCCCCCCCCCCC(=O)O[C@H](CCCCCCCCCCC)CC(=O)O[C@@H]1[C@@H](NC(=O)C[C@@H](CCCCCCCCCCC)OC(=O)CCCCCCCCCCC)[C@H](OC[C@H]2O[C@H](OP(=O)([O-])[O-])[C@H](NC(=O)C[C@H](O)CCCCCCCCCCC)[C@@H](OC(=O)C[C@H](O)CCCCCCCCCCC)[C@@H]2O)O[C@H](CO[C@]2(C(=O)[O-])C[C@@H](O[C@]3(C(=O)[O-])C[C@@H](O)[C@@H](O)[C@@H]([C@H](O)CO)O3)[C@@H](O[C@H]3O[C@H]([C@@H](O)CO)[C@@H](OP(=O)([O-])[O-])[C@H](O[C@H]4O[C@H]([C@@H](O)COC5O[C@H]([C@@H](O)CO)[C@@H](O)[C@H](O)[C@@H]5O)[C@@H](OP(=O)([O-])[O-])[C@H](OC5O[C@H](COC6O[C@H](CO)[C@H](O)[C@H](O)[C@H]6O)[C@@H](O)[C@H](OC6O[C@H](CO)[C@@H](O)[C@H](O)[C@H]6OC6O[C@H](CO)[C@@H](O)[C@H](O)[C@H]6O)[C@H]5O)[C@@H]4O)[C@@H]3O)[C@@H]([C@H](O)CO)O2)[C@H]1OP(=O)([O-])[O-]
- H(+) (MNXM1; mnx:PROTON), H, charge 1, SMILES [H+]
- ADP (MNXM40333; chebi:456216), C10H12N5O10P2, charge -3, SMILES NC1=NC=NC2=C1N=CN2[C@@H]1O[C@H](COP(=O)([O-])OP(=O)([O-])[O-])[C@@H](O)[C@H]1O
- lipid A-core (MNXM737584; chebi:62004), C162H282N2O89P4, charge -10, SMILES CCCCCCCCCCCCCC(=O)O[C@H](CCCCCCCCCCC)CC(=O)O[C@@H]1[C@@H](NC(=O)C[C@@H](CCCCCCCCCCC)OC(=O)CCCCCCCCCCC)[C@H](OC[C@H]2O[C@H](OP(=O)([O-])[O-])[C@H](NC(=O)C[C@H](O)CCCCCCCCCCC)[C@@H](OC(=O)C[C@H](O)CCCCCCCCCCC)[C@@H]2O)O[C@H](CO[C@]2(C(=O)[O-])C[C@@H](O[C@]3(C(=O)[O-])C[C@@H](O)[C@@H](O)[C@@H]([C@H](O)CO)O3)[C@@H](O[C@H]3O[C@H]([C@@H](O)CO)[C@@H](OP(=O)([O-])[O-])[C@H](O[C@H]4O[C@H]([C@@H](O)CO[C@H]5O[C@H]([C@@H](O)CO)[C@@H](O)[C@H](O)[C@@H]5O)[C@@H](OP(=O)([O-])[O-])[C@H](O[C@H]5O[C@H](CO[C@H]6O[C@H](CO)[C@H](O)[C@H](O)[C@H]6O)[C@@H](O)[C@H](O[C@H]6O[C@H](CO)[C@@H](O)[C@H](O)[C@H]6O[C@H]6O[C@H](CO[C@H]7O[C@H]([C@@H](O)CO)[C@@H](O)[C@H](O)[C@@H]7O)[C@@H](O)[C@H](O)[C@H]6O)[C@H]5O)[C@@H]4O)[C@@H]3O)[C@@H]([C@H](O)CO)O2)[C@H]1OP(=O)([O-])[O-]

The same reaction in each source database:
- Rhea 30019: alpha-D-Glc-(1->2)-alpha-D-Glc-(1->3)-[alpha-D-Gal-(1->6)]-alpha-D-Glc-(1->3)-[L-alpha-D-Hep-(1->7)]-4-O-PO3(2-)-L-alpha-D-Hep-(1->3)-4-O-PO3(2-)-L-alpha-D-Hep-(1->5)-[alpha-Kdo-(2->4)]-alpha-Kdo-(2->6)-lipid A + ADP-L-glycero-beta-D-manno-heptose = lipid A-core + ADP + H(+)
